Reactions with no subsystem in Corynebacterium striatum (part 4 of 7)
Subsystem of iCstr1116FB23 (BioModels MODEL2304270004), a genome-scale metabolic model of Corynebacterium striatum. It holds 1079 reactions and 422 genes.

444. Benzoate transport via diffusion (extracellular to periplasm)
   Benzoate (bz_e) <=> Benzoate (bz_p)  (default)
   Rhea 32811, 32812; MetaNetX MNXR96370

445. Benzoate transport in via proton symport (periplasm)
   Benzoate (bz_p) + H+ (h_p) => Benzoate (bz_c) + H+ (h_c)  (default)
   Genes: I6I73_08520
   MetaNetX MNXR96371

446. Calcium (Ca+2) transport via diffusion (extracellular to periplasm), EC 3.6.3.8
   Calcium (ca2_e) <=> Calcium (ca2_p)  (default)
   Rhea 29671, 29672; MetaNetX MNXR96436

447. Calcium transport via ABC system (periplasm), EC 3.6.3.8
   ATP + Calcium + H2O => ADP + Calcium + H+ + Phosphate  (default)
   Rhea 18105, 18106; MetaNetX MNXR96434

448. Catalase  periplasm
   2 Hydrogen peroxide => 2 H2O + O2  (default)
   Genes: I6I73_06670

449. L-Cysteinylglycine (Cys-Gly) transport via ABC system (periplasm)
   ATP + Cys Gly + H2O => ADP + Cys Gly + H+ + Phosphate  (default)
   Genes: (I6I73_06575 and I6I73_10925) or (I6I73_10915 and I6I73_10920) or (I6I73_10915 and I6I73_10920 and I6I73_10925)
   MetaNetX MNXR96656

450. CO2 transporter via diffusion
   CO2 (co2_e) <=> CO2 (co2_c)  (default)
   Genes: none (spontaneous)
   MetaNetX MNXR96810

451. CO2 transport via diffusion (extracellular to periplasm)
   CO2 (co2_e) <=> CO2 (co2_p)  (default)
   Genes: none (spontaneous)
   MetaNetX MNXR96810

452. CO2 transporter via diffusion (periplasm)
   CO2 (co2_p) <=> CO2 (co2_c)  (default)
   Genes: none (spontaneous)
   MetaNetX MNXR96810

453. Copper (Cu+1) transport via diffusion (extracellular to periplasm)
   Cu+ (cu_e) <=> Cu+ (cu_p)  (default)
   MetaNetX MNXR96954

454. Cuprous Oxidase (Cu+1), EC 1.16.3
   4 Cu+ + 4 H+ + O2 => 4 Copper + 2 H2O  (default)
   Genes: I6I73_03235
   Rhea 30083, 30084; MetaNetX MNXR96948

455. Copper transport via ABC system (periplasm), EC 3.6.3.4
   ATP + Copper + H2O => ADP + Copper + H+ + Phosphate  (default)
   Genes: I6I73_09630 and I6I73_05965
   Rhea 10376, 10377; MetaNetX MNXR96952

456. Copper (Cu+2) ABC transporter (periplasm), EC 3.6.3.4
   ATP + Copper + H2O => ADP + Copper + H+ + Phosphate  (default)
   Genes: I6I73_08115
   Rhea 10376, 10377; MetaNetX MNXR96950

457. Copper  Cu2  transport out via proton antiport  periplasm
   Copper (cu2_c) + H+ (h_p) + Potassium (k_p) => Copper (cu2_p) + H+ (h_c) + Potassium (k_c)  (default)
   Genes: I6I73_05425

458. Potassium transport out via proton antiport (periplasm)
   H+ (h_p) + Potassium (k_c) => H+ (h_c) + Potassium (k_p)  (default)
   Genes: I6I73_09365
   Rhea 29467, 29468; MetaNetX MNXR100939

459. Cadmium (Cd+2) transport out via proton antiport (periplasm)
   Cadmium (cd2_c) + H+ (h_p) + Potassium (k_p) => Cadmium (cd2_p) + H+ (h_c) + Potassium (k_c)  (default)
   Genes: I6I73_05215 or I6I73_05425
   MetaNetX MNXR96498

460. Cadmium (Cd+2) transport via diffusion (extracellular to periplasm)
   Cadmium (cd2_e) <=> Cadmium (cd2_p)  (default)
   Rhea 28707, 28708; MetaNetX MNXR96499

461. Cadmium (+2) transport in via permease (no H+)
   Cadmium (cd2_p) => Cadmium (cd2_c)  (default)
   Rhea 28707, 28708; MetaNetX MNXR96499

462. Cadmium transport out via ABC system, EC 3.6.3.3, 3.6.3.46
   ATP + Cadmium + H2O => ADP + Cadmium + H+ + Phosphate  (default)
   Genes: I6I73_08115
   Rhea 12132, 12133; MetaNetX MNXR96495

463. Cadmium (Cd+2) ABC transporter (periplasm), EC 3.6.3.3, 3.6.3.46
   ATP + Cadmium + H2O => ADP + Cadmium + H+ + Phosphate  (default)
   Genes: I6I73_08115
   Rhea 12132, 12133; MetaNetX MNXR96495

464. Cadmium (Cd+2) transport out via proton antiport (periplasm)
   Cadmium (cd2_c) + H+ (h_p) => Cadmium (cd2_p) + H+ (h_c)  (default)
   Genes: I6I73_02970
   Rhea 28739, 28740; MetaNetX MNXR96497

465. Potassium transport out via proton antiport
   H+ (h_e) + Potassium (k_c) => H+ (h_c) + Potassium (k_e)  (default)
   Genes: I6I73_09340 or I6I73_09355 or I6I73_09360 or I6I73_11975
   Rhea 29467, 29468; MetaNetX MNXR100939

466. Potassium ABC transporter, EC 3.6.3.10, 3.6.3.12
   ATP + H2O + Potassium => ADP + H+ + Potassium + Phosphate  (default)
   Genes: I6I73_08290 and I6I73_08295 and I6I73_08300
   Rhea 16777, 16778; MetaNetX MNXR100657

467. Potassium reversible transport  via proton symport
   H+ (h_e) + Potassium (k_e) => H+ (h_c) + Potassium (k_c)  (default)
   Genes: I6I73_06945 or I6I73_08405 or I6I73_06950
   Rhea 28490, 28491; MetaNetX MNXR100951

468. Cobalt transport out via proton antiporter (periplasm)
   Co2+ (cobalt2_c) + H+ (h_p) + Potassium (k_p) => Co2+ (cobalt2_p) + H+ (h_c) + Potassium (k_c)  (default)
   Genes: I6I73_05215 or I6I73_05425
   MetaNetX MNXR96822

469. Cobalt II transport via ABC system periplasm I
   ATP + Co2+ + H2O => ADP + Co2+ + H+ + Phosphate  (default)
   Genes: I6I73_00065
   Rhea 32779, 32780; MetaNetX MNXR96862

470. Cobalt (Co+2) ABC transporter (periplasm)
   ATP + Co2+ + H2O => ADP + Co2+ + H+ + Phosphate  (default)
   Genes: I6I73_08115 or I6I73_00065
   Rhea 32779, 32780; MetaNetX MNXR96819

471. Cobalt (Co+2) transport out via proton antiport (periplasm)
   Co2+ (cobalt2_c) + H+ (h_p) => Co2+ (cobalt2_p) + H+ (h_c)  (default)
   Genes: I6I73_02970
   MetaNetX MNXR96820

472. Cobalt (Co+2) transport via diffusion (extracellular to cytoplasm)
   Co2+ (cobalt2_c) <=> Co2+ (cobalt2_e)  (default)
   Genes: I6I73_01260
   Rhea 28578, 28579; MetaNetX MNXR96821

473. Cobalt transport via ABC system
   ATP + Co2+ + H2O => ADP + Co2+ + H+ + Phosphate  (default)
   Genes: I6I73_10495 or I6I73_00065 or I6I73_06065 or (I6I73_06225 and I6I73_06230) or (I6I73_00060 and I6I73_00065 and I6I73_00480)
   Rhea 32779, 32780; MetaNetX MNXR96862

474. Iron(II) transport out via antiport (periplasm)
   Fe2+ (fe2_c) + H+ (h_p) + Potassium (k_p) => Fe2+ (fe2_p) + H+ (h_c) + Potassium (k_c)  (default)
   Genes: I6I73_05215
   MetaNetX MNXR99507

475. Iron (II) transport via ABC system (GTP) (periplasm)
   Fe2+ + GTP + H2O => Fe2+ + GDP + H+ + Phosphate  (default)
   Genes: I6I73_11060 or I6I73_01155
   MetaNetX MNXR99502

476. Iron (Fe+2) transport out via proton antiport (periplasm)
   Fe2+ (fe2_c) + H+ (h_p) => Fe2+ (fe2_p) + H+ (h_c)  (default)
   Genes: I6I73_02970
   Rhea 29439, 29440; MetaNetX MNXR99506

477. Iron (II) transport via ABC system (periplasm)
   ATP + Fe2+ + H2O => ADP + Fe2+ + H+ + Phosphate  (default)
   Genes: I6I73_10745 or I6I73_01155 or (I6I73_01970 and I6I73_01980)
   MetaNetX MNXR99504

478. FETRANS
   Iron(II) mycobactin T + 6 H+ <=> Fe2+ + Mycobactin T  (default)
   MetaNetX MNXR99588

479. Iron (II) transport via diffusion (extracellular to periplasm)
   Fe2+ (fe2_e) <=> Fe2+ (fe2_p)  (default)
   Genes: I6I73_01155
   Rhea 28486, 28487; MetaNetX MNXR99505

480. H+/K+ gastric/non-gastric P-ATPase and ABC ATPase (periplasm), EC 3.6.3.10, 3.6.3.12
   ATP + H2O + Potassium => ADP + H+ + Potassium + Phosphate  (default)
   Genes: I6I73_08290
   Rhea 16777, 16778; MetaNetX MNXR100657

481. Potassium ABC transporter (periplasm), EC 3.6.3.10, 3.6.3.12
   ATP + H2O + Potassium => ADP + H+ + Potassium + Phosphate  (default)
   Genes: I6I73_08295 or I6I73_08305
   Rhea 16777, 16778; MetaNetX MNXR100657

482. Potassium transport in via proton symport (periplasm)
   H+ (h_p) + Potassium (k_p) => H+ (h_c) + Potassium (k_c)  (default)
   Genes: I6I73_04095
   Rhea 28490, 28491; MetaNetX MNXR100951

483. Nickel transport out via antiport (periplasm)
   H+ (h_p) + Potassium (k_p) + Nickel (ni2_c) => H+ (h_c) + Potassium (k_c) + Nickel (ni2_p)  (default)
   Genes: I6I73_05215 or I6I73_05425
   MetaNetX MNXR101957

484. Nickel transport via diffusion (extracellular to periplasm)
   Nickel (ni2_e) <=> Nickel (ni2_p)  (default)
   Rhea 29831, 29832; MetaNetX MNXR101958

485. Nickel transport via ABC system (uptake, periplasm), EC 3.6.3.24
   ATP + H2O + Nickel => ADP + H+ + Nickel + Phosphate  (default)
   Genes: I6I73_10495 or I6I73_10915 or I6I73_00065 or (I6I73_10915 and I6I73_10925)
   Rhea 15557, 15558; MetaNetX MNXR101959

486. Nickle (Ni+2) ABC transporter (periplasm), EC 3.6.3.24
   ATP + H2O + Nickel => ADP + H+ + Nickel + Phosphate  (default)
   Genes: I6I73_08115
   Rhea 15557, 15558; MetaNetX MNXR101955

487. Nickle (Ni+2) transport out via proton antiport (periplasm)
   H+ (h_p) + Nickel (ni2_c) => H+ (h_c) + Nickel (ni2_p)  (default)
   Genes: I6I73_02970
   MetaNetX MNXR101956

488. Zinc transport out via antiport (periplasm)
   H+ (h_p) + Potassium (k_p) + Zinc (zn2_c) => H+ (h_c) + Potassium (k_c) + Zinc (zn2_p)  (default)
   Genes: I6I73_05215 or I6I73_05425
   MetaNetX MNXR105279

489. Zinc (Zn+2) transport via ABC system (periplasm), EC 3.6.3.5
   ATP + H2O + Zinc => ADP + H+ + Phosphate + Zinc  (default)
   Genes: I6I73_09630 or I6I73_05960 or (I6I73_09630 and I6I73_05965) or (I6I73_05960 and I6I73_05970)
   Rhea 29795, 29796; MetaNetX MNXR105281

490. Zinc (Zn+2) ABC transporter, efflux (periplasm), EC 3.6.3.5
   ATP + H2O + Zinc => ADP + H+ + Phosphate + Zinc  (default)
   Genes: I6I73_08115
   Rhea 20621, 20622; MetaNetX MNXR105277

491. Zinc (Zn+2) transport out via proton antiport (periplasm)
   H+ (h_p) + Zinc (zn2_c) => H+ (h_c) + Zinc (zn2_p)  (default)
   Genes: I6I73_02970
   Rhea 28839, 28840; MetaNetX MNXR105278

492. Copper export via ATPase, EC 3.6.3.4
   ATP + Copper + H2O => ADP + Copper + H+ + Phosphate  (default)
   Genes: I6I73_07440 or I6I73_08525 or (I6I73_07440 and I6I73_08525)
   Rhea 10376, 10377; MetaNetX MNXR96950

493. Copper transport via ABC system, EC 3.6.3.4
   ATP + Copper + H2O => ADP + Copper + H+ + Phosphate  (default)
   Genes: I6I73_08525
   Rhea 10376, 10377; MetaNetX MNXR96952

494. Cyanide transport via diffusion (extracellular to periplasm)
   Hydrogen cyanide (cyan_e) <=> Hydrogen cyanide (cyan_p)  (default)
   MetaNetX MNXR96957

495. Cyanate transport via proton symport  periplasm
   Hydrogen cyanide (cyan_p) + H+ (h_p) => Hydrogen cyanide (cyan_c) + H+ (h_c)  (default)
   Genes: I6I73_03495

496. L-cysteine transport via ABC system, EC 3.6.3.21
   ATP + L-Cysteine + H2O => ADP + L-Cysteine + H+ + Phosphate  (default)
   Genes: I6I73_00480 or I6I73_00890 or I6I73_00885 or (I6I73_00065 and I6I73_00890)
   Rhea 29783, 29784; MetaNetX MNXR97025

497. L-cysteine export via ABC system (cytoplasm to periplasm), EC 3.6.3.21
   ATP + L-Cysteine + H2O => ADP + L-Cysteine + H+ + Phosphate  (default)
   Genes: I6I73_07560
   Rhea 29783, 29784; MetaNetX MNXR97026

498. L-cysteine transport via diffusion (extracellular to periplasm)
   L-Cysteine (cys__L_e) <=> L-Cysteine (cys__L_p)  (default)
   Rhea 29655, 29656; MetaNetX MNXR97029

499. Cytochrome oxidase bd (ubiquinol-8: 2 protons)
   2 H+ + 0.5 O2 + Ubiquinol-8 => H2O + 2 H+ + Ubiquinone-8  (default)
   Genes: I6I73_06055
   MetaNetX MNXR97031

500. Major Facilitator(MFS) TCDB:2.A.1.14.6
   Chloride (cl_e) <=> Chloride (cl_c)  (default)
   Rhea 29823, 29824; MetaNetX MNXR96797

501. D Amino acid dehydrogenase  ser D
   FAD + H2O + D-Serine => FADH2 + Hydroxypyruvate + Ammonium + 2 H+  (default)
   Genes: I6I73_00325

502. D-alanine transport via proton symport
   D-Alanine (ala__D_e) + H+ (h_e) => D-Alanine (ala__D_c) + H+ (h_c)  (default)
   Genes: I6I73_10345 or I6I73_11955
   Rhea 28903, 28904; MetaNetX MNXR97135

503. Decanoate transport via diffusion (extracellular to periplasm)
   Decanoate (n-C10:0) (dca_e) <=> Decanoate (n-C10:0) (dca_p)  (default)
   MetaNetX MNXR97181

504. Fatty-acid-CoA ligase (decanoate transport via vectoral Co-A coupling)
   ATP + CoA + Decanoate (n-C10:0) + H+ => AMP + Decanoyl-CoA (n-C10:0CoA) + H+ + Diphosphate  (default)
   Genes: I6I73_06180 or I6I73_06195
   MetaNetX MNXR99142

505. Fatty-acid-CoA thioesterase (decanoate), EC 3.1.2.2
   Decanoyl-CoA (n-C10:0CoA) + H2O => CoA + Decanoate (n-C10:0) + H+  (default)
   Genes: I6I73_00665
   MetaNetX MNXR99127

506. DCTP deaminase, EC 3.5.4.13
   CTP + H2O + H+ => Ammonium + UTP  (default)
   Genes: I6I73_09005
   Rhea 30335, 30336; KEGG R00568; MetaNetX MNXR97202

507. Dihydroneopterin aldolase
   Dihydroneopterin => 2 Amino 4 hydroxy 6 hydroxymethyl 7 8 dihydropteridine + Glycolaldehyde  (default)
   Genes: I6I73_09480
   MetaNetX MNXR138235

508. 2-amino-4-hydroxy-6-hydroxymethyldihydropteridine diphosphokinase
   2 Amino 4 hydroxy 6 hydroxymethyl 7 8 dihydropteridine + ATP => 2 Amino 4 hydroxy 6 hydroxymethyl 7 8 dihydropteridine diphosphate + AMP + H+  (default)
   Genes: I6I73_09485
   MetaNetX MNXR138523

509. Dihydoorotic acid dehydrogenase (quinone8)
   (S)-Dihydroorotate + Ubiquinone-8 => Orotate + Ubiquinol-8  (default)
   Genes: I6I73_01455
   Rhea 28687, 28688; MetaNetX MNXR97418

510. Dihydoorotic acid dehydrogenase  irreversible, EC 1.3.99.11
   (S)-Dihydroorotate + O2 => Hydrogen peroxide + Orotate  (default)
   Genes: I6I73_01455
   Rhea 15441, 15442; MetaNetX MNXR97426

511. 4,5-dihydroxy-2,3-pentanedione cyclization (spontaneous)
   4,5-dihydroxy-2,3-pentanedione => (2R,4S)-2-methyl-2,4-dihydroxydihydrofuran-3-one  (default)
   Genes: none (spontaneous)
   Rhea 35155, 35156; MetaNetX MNXR97442

512. (2R,4S)-2-methyl-2,3,3,4-tetrahydroxytetrahydrofuran synthesis (spontaneous)
   H2O + (2R,4S)-2-methyl-2,4-dihydroxydihydrofuran-3-one => (2R,4S)-2-methyl-2,3,3,4-tetrahydroxytetrahydrofuran  (default)
   Genes: none (spontaneous)
   Rhea 35159, 35160; MetaNetX MNXR101756

513. Quorum signal AI-2 exporter
   (2R,4S)-2-methyl-2,3,3,4-tetrahydroxytetrahydrofuran (mththf_c) => (2R,4S)-2-methyl-2,3,3,4-tetrahydroxytetrahydrofuran (mththf_p)  (default)
   Genes: I6I73_02980

514. DHPt
   4,5-dihydroxy-2,3-pentanedione (dhptd_c) => 4,5-dihydroxy-2,3-pentanedione (dhptd_e)  (default)

515. Dipeptide transport via ABC system  ala asp
   Ala L asp L + ATP + H2O => ADP + Ala L asp L + H+ + Phosphate  (default)
   Genes: I6I73_10620 or (I6I73_06565 and I6I73_10915)
   Rhea 37263, 37264; MetaNetX MNXR97467

516. Dipeptide transport via ABC system  gly glu
   ATP + Gly glu L + H2O => ADP + Gly glu L + H+ + Phosphate  (default)
   Genes: I6I73_10620 or (I6I73_06565 and I6I73_10915)
   MetaNetX MNXR97468

517. Dipeptide transport via ABC system  met ala
   ATP + H2O + Met L ala L C8H16N2O3S => ADP + H+ + Met L ala L C8H16N2O3S + Phosphate  (default)
   Genes: I6I73_10620 or (I6I73_06565 and I6I73_10915)
   MetaNetX MNXR97470

518. Dipeptide transport via ABC system  gly asp
   ATP + Gly asp L + H2O => ADP + Gly asp L + H+ + Phosphate  (default)
   Genes: I6I73_10620 or (I6I73_06565 and I6I73_10915)
   MetaNetX MNXR142734

519. Dipeptide transport via ABC system  gly pro L
   ATP + Gly pro L + H2O => ADP + Gly pro L + H+ + Phosphate  (default)
   Genes: I6I73_10620 or (I6I73_06565 and I6I73_10915)
   MetaNetX MNXR97472

520. Aminopeptidase
   Gly pro L + H2O => Glycine + L-Proline  (default)
   Genes: I6I73_00870

521. Dipeptide transport via ABC system  cgly
   ATP + Cys Gly + H2O => ADP + Cys Gly + H+ + Phosphate  (default)
   Genes: I6I73_10620 or (I6I73_06565 and I6I73_10915)
   MetaNetX MNXR96656

522. Dipeptide transport via ABC system  ala glu
   Ala L glu L + ATP + H2O => ADP + Ala L glu L + H+ + Phosphate  (default)
   Genes: I6I73_10620 or (I6I73_06565 and I6I73_10915)
   MetaNetX MNXR97474

523. Dipeptide transport via ABC system  gly asn
   ATP + Gly asn L + H2O => ADP + Gly asn L + H+ + Phosphate  (default)
   Genes: I6I73_10620 or (I6I73_06565 and I6I73_10915)
   MetaNetX MNXR97479

524. D Amino acid dehydrogenase
   FAD + H2O + D-Lysine => 6-Amino-2-oxohexanoate + FADH2 + Ammonium + 2 H+  (default)
   Genes: I6I73_00325

525. Deoxyribose transport via ABC system
   ATP + Deoxyribose + H2O => ADP + Deoxyribose + H+ + Phosphate  (default)
   Genes: I6I73_10185 and I6I73_04670
   MetaNetX MNXR97782

526. D-serine dehydrogenase
   NADP+ + D-Serine <=> 2-Aminomalonate semialdehyde + H+ + NADPH  (default)
   Genes: I6I73_07155
   Rhea 30107, 30108; MetaNetX MNXR97797

527. L-serine dehydrogenase, EC 1.1.1.276
   NADP+ + L-Serine <=> 2-Aminomalonate semialdehyde + H+ + NADPH  (default)
   Genes: I6I73_07155
   Rhea 21596, 21597; KEGG R06126; MetaNetX MNXR101242

528. D-lactate transport via diffusion (extracellular to periplasm)
   D-Lactate (lac__D_e) <=> D-Lactate (lac__D_p)  (default)
   MetaNetX MNXR97840

529. D-lactate transport via proton symport (periplasm)
   H+ (h_p) + D-Lactate (lac__D_p) => H+ (h_c) + D-Lactate (lac__D_c)  (default)
   Genes: I6I73_02500
   MetaNetX MNXR97838

530. D-lactate dehydrogenase
   D-Lactate + Ubiquinone-8 => Pyruvate + Ubiquinol-8  (default)
   Genes: I6I73_01285 or I6I73_02640
   Rhea 29079, 29080; MetaNetX MNXR101039

531. 3 hydroxyacyl CoA dehydratase  3 hydroxy  5Z  dodedecenyl CoA
   S 3 hydroxy 5Z dodedecenyl CoA <=> Trans cis dodedeca 2 5 dienoyl CoA + H2O  (default)
   Genes: I6I73_03365

532. Acyl CoA dehydrogenase  cis dodedec 5 enoyl CoA  C121d5
   Cis dodedec 5 enoyl CoA + FAD + 2 H+ <=> Trans cis dodedeca 2 5 dienoyl CoA + FADH2  (default)

533. 3 hydroxyacyl CoA dehydratase  3 hydroxy  5Z  tetradecenyl CoA
   3-hydroxy-(5Z)-dodecenoyl-CoA <=> H2O + Trans cis tetradeca 2 5 dienoyl CoA  (default)
   Genes: I6I73_03365

534. 3 hydroxyacyl Coa dehydratase   3R  3 hydroxy  5Z  tetradecenyl CoA
   3 hydroxy 5Z tetradecenyl CoA <=> H2O + Trans cis tetradeca 2 5 dienoyl CoA  (default)

535. 3 hydroxyacyl CoA dehydratase  3 hydroxy  5Z 8Z  tetradec dienyl CoA
   S 3 hydroxy 5Z 8Z tetradecedienyl CoA <=> H2O + Trans cis cis tetradec 2 5 8 trienoyl CoA  (default)
   Genes: I6I73_03365

536. 3 hydroxyacyl Coa dehydratase   3R  3 hydroxy 5Z 8Z  tetradecedienyl CoA
   3 hydroxy 5Z 8Z tetradecedienyl CoA <=> H2O + Trans cis cis tetradec 2 5 8 trienoyl CoA  (default)

537. 3 hydroxyacyl CoA dehydratase  3 hydroxy  6Z  dodedecenyl CoA
   S 3 hydroxy 6Z dodedecenyl CoA <=> Trans cis dodedec 2 6 dienoyl CoA + H2O  (default)
   Genes: I6I73_03365

538. 3 hydroxyacyl Coa dehydratase   R  3 hydroxy  6Z  dodedecenyl CoA
   3 hydroxy 6Z dodedecenyl CoA <=> Trans cis dodedec 2 6 dienoyl CoA + H2O  (default)

539. 3 hydroxyacyl CoA dehydratase  3 hydroxy  4Z  decenyl CoA
   3 Hydroxy 4Z decenoyl CoA <=> 2 trans 4 cis decadienoyl CoA + H2O  (default)
   Genes: I6I73_03365

540. 3 hydroxyacyl Coa dehydratase   R  3 hydroxy  4Z  decenyl CoA
   3 Hydroxy 4Z decenoyl CoA <=> 2 trans 4 cis decadienoyl CoA + H2O  (default)

541. Iron (II) transport via ABC system
   ATP + Fe2+ + H2O => ADP + Fe2+ + H+ + Phosphate  (default)
   Genes: I6I73_01155 or I6I73_03930 or I6I73_03935 or I6I73_03940 or I6I73_04960 or (I6I73_07535 and I6I73_04960)
   MetaNetX MNXR99504

542. Iron transport from ferric-dicitrate via ABC system
   ATP + Fe(III)dicitrate + H2O => ADP + 2 Citrate + Iron (Fe3+) + 13 H+ + Phosphate  (default)
   Genes: I6I73_07535

543. Iron (III) transport via ABC system (GTP) (periplasm)
   Iron (Fe3+) + GTP + H2O => Iron (Fe3+) + GDP + H+ + Phosphate  (default)
   Genes: I6I73_11060
   MetaNetX MNXR99513

544. Iron (III) transport via ABC system, EC 3.6.3.30
   ATP + Iron (Fe3+) + H2O => ADP + Iron (Fe3+) + H+ + Phosphate  (default)
   Genes: I6I73_10775 or I6I73_05960 or I6I73_06055 or I6I73_07275 or (I6I73_10775 and I6I73_07275) or (I6I73_05960 and I6I73_07275)
   Rhea 12332, 12333; MetaNetX MNXR99525

545. Iron  III  dicitrate transport via ABC system
   ATP + 2 Citrate + Iron (Fe3+) + H2O => ADP + 2 Citrate + Iron (Fe3+) + H+ + Phosphate  (default)
   Genes: I6I73_10770 or I6I73_10775 or (I6I73_09080 and I6I73_04950) or (I6I73_10770 and I6I73_10775)
   MetaNetX MNXR99538

546. FGFT
   N2-Formyl-N1-(5-phospho-D-ribosyl)glycinamide + 2 H+ + 5,6,7,8-Tetrahydrofolate => N1-(5-Phospho-D-ribosyl)glycinamide + H2O + 5,10-Methenyltetrahydrofolate  (default)
   Genes: I6I73_09230

547. MTAM_1
   5-Formyltetrahydrofolate + H+ <=> H2O + 5,10-Methenyltetrahydrofolate  (default)

548. D-fructose transport via PEP:Pyr PTS
   D-Fructose + Phosphoenolpyruvate => D-Fructose 1-phosphate + Pyruvate  (default)
   Genes: I6I73_00170 or (I6I73_00165 and I6I73_00180)
   MetaNetX MNXR99661

549. D-fructose 1-phosphate phosphatase
   D-Fructose 1-phosphate + H2O => D-Fructose + Phosphate  (default)
   Genes: I6I73_08760 or I6I73_01430

550. Fructose-1-phosphate kinase, EC 2.7.1.56
   ATP + D-Fructose 1-phosphate => ADP + D-Fructose 1,6-bisphosphate + H+  (default)
   Genes: I6I73_00175
   Rhea 14213, 14214; MetaNetX MNXR99652

551. Fructose-bisphosphatase, EC 3.1.3.11
   D-Fructose 1,6-bisphosphate + H2O => D-Fructose 6-phosphate + Phosphate  (default)
   Genes: I6I73_08760 or I6I73_03020 or I6I73_04015 or I6I73_03750
   Rhea 11064, 11065; MetaNetX MNXR99465

552. D-fructose 6-phosphate phosphatase
   D-Fructose 6-phosphate + H2O => D-Fructose + Phosphate  (default)
   Genes: I6I73_08760 or I6I73_01430
   MetaNetX MNXR99077

553. Phosphofructokinase, EC 2.7.1.11
   ATP + D-Fructose 6-phosphate => ADP + D-Fructose 1,6-bisphosphate + H+  (default)
   Genes: I6I73_02135
   Rhea 16109, 16110; MetaNetX MNXR102507

554. Glucose-6-phosphate isomerase, EC 5.3.1.9
   D-Glucose 6-phosphate <=> D-Fructose 6-phosphate  (default)
   Genes: I6I73_03730
   MetaNetX MNXR102535

555. Fructose transport via PEP:Pyr PTS (f6p generating)
   D-Fructose + Phosphoenolpyruvate => D-Fructose 6-phosphate + Pyruvate  (default)
   Genes: I6I73_00170
   MetaNetX MNXR99662

556. D-fructose transport via diffusion (extracellular to periplasm)
   D-Fructose (fru_e) <=> D-Fructose (fru_p)  (default)
   MetaNetX MNXR99663

557. D-fructose transport via PEP:Pyr PTS (periplasm)
   D-Fructose + Phosphoenolpyruvate => D-Fructose 1-phosphate + Pyruvate  (default)
   Genes: I6I73_00180
   MetaNetX MNXR99661

558. Fumarate transport via proton symport (3 H) (periplasm)
   Fumarate (fum_p) + 3 H+ (h_p) => Fumarate (fum_c) + 3 H+ (h_c)  (default)
   Genes: I6I73_01160 or I6I73_01410 or I6I73_05935
   MetaNetX MNXR99712

559. Fumarate reversible transport via symport
   Fumarate (fum_e) + H+ (h_e) => Fumarate (fum_c) + H+ (h_c)  (default)
   Genes: I6I73_02295
   MetaNetX MNXR99713

560. Glycero-3-phosphoethanolamine transport via diffusion (extracellular to periplasm)
   Sn-Glycero-3-phosphoethanolamine (g3pe_e) <=> Sn-Glycero-3-phosphoethanolamine (g3pe_p)  (default)
   MetaNetX MNXR99884

561. Sn-glycerol-3-phosphoethanolamine transport via ABC system (periplasm)
   ATP + Sn-Glycero-3-phosphoethanolamine + H2O => ADP + Sn-Glycero-3-phosphoethanolamine + H+ + Phosphate  (default)
   MetaNetX MNXR99883

562. Glutamate 5 semialdehyde dehydrogenase, EC 1.2.1.41
   L-Glutamate 5-phosphate + H+ + NADH => L-Glutamate 5-semialdehyde + NAD+ + Phosphate  (default)
   Genes: I6I73_10780
   MetaNetX MNXR99898

563. D-galactose transport via diffusion (extracellular to periplasm)
   D-Galactose (gal_e) <=> D-Galactose (gal_p)  (default)
   Rhea 34915, 34916; MetaNetX MNXR100025

564. D-galactose transport via ABC system (periplasm), EC 3.6.3.17
   ATP + D-Galactose + H2O => ADP + D-Galactose + H+ + Phosphate  (default)
   Genes: I6I73_10180
   MetaNetX MNXR100023

565. D-galactose transport in via proton symport (periplasm)
   D-Galactose (gal_p) + H+ (h_p) => D-Galactose (gal_c) + H+ (h_c)  (default)
   Genes: I6I73_09990
   Rhea 29019, 29020; MetaNetX MNXR100026

566. D-glucosamine transport via PEP:Pyr PTS
   D-Glucosamine + Phosphoenolpyruvate => D-Glucosamine 6-phosphate + Pyruvate  (default)
   Genes: I6I73_00165 and I6I73_00180
   MetaNetX MNXR100034

567. GDP diphosphokinase, EC 2.7.6.5
   ATP + GDP => AMP + Guanosine 3',5'-bis(diphosphate)  (default)
   Genes: I6I73_01920
   Rhea 28098, 28099; MetaNetX MNXR100088

568. Guanosine 3'-diphosphate 5'-triphosphate 3'-diphosphatase, EC 3.1.7.2
   Guanosine 3'-diphosphate 5'-triphosphate + H2O => GTP + Diphosphate + H+  (default)
   Genes: I6I73_01920
   Rhea 33055, 33056; MetaNetX MNXR100094

569. D-gluconate transport via proton symport, reversible
   D-Gluconate (glcn__D_e) + H+ (h_e) => D-Gluconate (glcn__D_c) + H+ (h_c)  (default)
   Genes: I6I73_04495
   Rhea 28831, 28832; MetaNetX MNXR100209

570. D-gluconate transport via diffusion (extracellular to periplasm)
   D-Gluconate (glcn__D_e) <=> D-Gluconate (glcn__D_p)  (default)
   MetaNetX MNXR100210

571. D-gluconate transport via proton symport, reversible (periplasm)
   D-Gluconate (glcn__D_p) + H+ (h_p) => D-Gluconate (glcn__D_c) + H+ (h_c)  (default)
   Genes: I6I73_04495
   Rhea 28831, 28832; MetaNetX MNXR100209

572. Glycogen synthase  ADPGlc   4 units
   4 ADPglucose => 4 ADP + Glycogen 4 units linear glucan + 4 H+  (default)

573. Glycogen phosphorylase  4 units
   Glycogen 4 units linear glucan + 4 Phosphate => 4 D-Glucose 1-phosphate  (default)

574. Glucose-1-phosphatase, EC 3.1.3.10
   D-Glucose 1-phosphate + H2O => D-Glucose + Phosphate  (default)
   Genes: I6I73_07210 or I6I73_08760 or I6I73_01430
   Rhea 19933, 19934; KEGG R00304; MetaNetX MNXR99844

575. Maltodextrin phosphorylase (maltopentaose), EC 2.4.1.1
   Maltopentaose + Phosphate <=> D-Glucose 1-phosphate + Maltotetraose  (default)
   Genes: I6I73_11905
   Rhea 29647, 29648; MetaNetX MNXR101632

576. Maltodextrin phosphorylase (maltohexaose), EC 2.4.1.1
   Maltohexaose + Phosphate <=> D-Glucose 1-phosphate + Maltopentaose  (default)
   Genes: I6I73_11905
   Rhea 29683, 29684; MetaNetX MNXR101633

577. Maltodextrin phosphorylase (maltoheptaose), EC 2.4.1.1
   Maltoheptaose + Phosphate <=> D-Glucose 1-phosphate + Maltohexaose  (default)
   Genes: I6I73_11905
   MetaNetX MNXR101634

578. Amylomaltase (maltohexaose), EC 2.4.1.25
   Maltose + Maltohexaose => D-Glucose + Maltoheptaose  (default)
   Genes: I6I73_10980
   MetaNetX MNXR95803

579. Maltodextrin glucosidase (maltoheptaose), EC 3.2.1.20
   H2O + Maltoheptaose => D-Glucose + Maltohexaose  (default)
   Genes: I6I73_04030
   MetaNetX MNXR101623

580. Maltodextrin glucosidase (maltohexaose), EC 3.2.1.20
   H2O + Maltohexaose => D-Glucose + Maltopentaose  (default)
   Genes: I6I73_04030
   MetaNetX MNXR101622

581. Amylomaltase (maltopentaose), EC 2.4.1.25
   Maltose + Maltopentaose => D-Glucose + Maltohexaose  (default)
   Genes: I6I73_10980
   MetaNetX MNXR95802

582. Maltodextrin glucosidase (maltopentaose), EC 3.2.1.20, 3.2.1.74
   H2O + Maltopentaose => D-Glucose + Maltotetraose  (default)
   Genes: I6I73_04030
   MetaNetX MNXR101621

583. Amylomaltase (maltotetraose), EC 2.4.1.25
   Maltose + Maltotetraose => D-Glucose + Maltopentaose  (default)
   Genes: I6I73_10980
   MetaNetX MNXR95801

584. Maltodextrin glucosidase (maltotetraose)
   H2O + Maltotetraose => D-Glucose + Maltotriose  (default)
   Genes: I6I73_04030
   MetaNetX MNXR101620

585. Amylomaltase (maltotriose), EC 2.4.1.25
   Maltose + Maltotriose => D-Glucose + Maltotetraose  (default)
   Genes: I6I73_10980
   MetaNetX MNXR95800

586. Maltodextrin glucosidase (maltotriose), EC 3.2.1.20
   H2O + Maltotriose => D-Glucose + Maltose  (default)
   Genes: I6I73_04030
   MetaNetX MNXR101619

587. RXN-12960
   ATP + Maltose <=> ADP + H+ + Alpha-maltose 1-phosphate  (default)
   Genes: I6I73_04740

588. Maltosyltransferase  4 units specific
   2 Alpha-maltose 1-phosphate => Glycogen 4 units linear glucan + 2 Phosphate  (default)

589. Maltose trehalose isomerase, EC 5.4.99.16
   Trehalose <=> Maltose  (default)
   Genes: I6I73_04740
   Rhea 15145, 15146; KEGG R01557, R06218; MetaNetX MNXR101757

590. D-glucuronat transport via diffusion (extracellular to periplasm)
   D-Glucuronate (glcur_e) <=> D-Glucuronate (glcur_p)  (default)
   MetaNetX MNXR100235

591. D-glucuronate transport via proton symport, reversible (periplasm)
   D-Glucuronate (glcur_p) + H+ (h_p) => D-Glucuronate (glcur_c) + H+ (h_c)  (default)
   Genes: I6I73_09680 or I6I73_02655
   Rhea 28955, 28956; MetaNetX MNXR100234

592. D-glucose transport via ABC system, EC 3.6.3.17
   ATP + D-Glucose + H2O => ADP + D-Glucose + H+ + Phosphate  (default)
   Genes: I6I73_04710 or (I6I73_04715 and I6I73_04725 and I6I73_04720)
   MetaNetX MNXR100236

593. D-glucose transport via PEP:Pyr PTS
   D-Glucose + Phosphoenolpyruvate => D-Glucose 6-phosphate + Pyruvate  (default)
   Genes: I6I73_09245 or (I6I73_00165 and I6I73_00180)
   MetaNetX MNXR100237

594. Glucose 6-phosphate dehydrogenase, EC 1.1.1.363, 1.1.1.49
   D-Glucose 6-phosphate + NADP+ <=> 6-phospho-D-glucono-1,5-lactone + H+ + NADPH  (default)
   Genes: I6I73_01655
   Rhea 15841, 15842; KEGG R00835; MetaNetX MNXR99907

595. Myo Inositol 1 phosphate synthase, EC 5.5.1.4
   D-Glucose 6-phosphate => 1D-myo-Inositol 1-phosphate  (default)
   Genes: I6I73_04325
   MetaNetX MNXR101571

596. Alpha,alpha-trehalose-phosphate synthase (UDP-forming), EC 2.4.1.15
   D-Glucose 6-phosphate + UDPglucose => H+ + Alpha,alpha'-Trehalose 6-phosphate + UDP  (default)
   Genes: I6I73_09655
   Rhea 18889, 18890; KEGG R00836, R06043; MetaNetX MNXR104927, MNXR143415

597. Glucose transport via diffusion (extracellular to periplasm)
   D-Glucose (glc__D_e) <=> D-Glucose (glc__D_p)  (default)
   MetaNetX MNXR100188